MNXR147625: (S,S)-butane-2,3-diol:NAD+ oxidoreductase

Reaction: acetoin + NADH + H(+) = (S,S)-butane-2,3-diol + NAD(+)
Mass and charge balanced.
Compounds:
- acetoin (MNXM1092472; chebi:15688), C4H8O2, charge 0, SMILES CC(=O)C(C)O
- NADH (MNXM10; chebi:57945), C21H27N7O14P2, charge -2, SMILES NC(=O)C1=CN([C@@H]2O[C@H](COP(=O)([O-])OP(=O)([O-])OC[C@H]3O[C@@H](N4C=NC5=C4N=CN=C5N)[C@H](O)[C@@H]3O)[C@@H](O)[C@H]2O)C=CC1
- H(+) (MNXM1; mnx:PROTON), H, charge 1, SMILES [H+]
- (S,S)-butane-2,3-diol (MNXM3413; chebi:16812), C4H10O2, charge 0, SMILES C[C@H](O)[C@H](C)O
- NAD(+) (MNXM8; chebi:57540), C21H26N7O14P2, charge -1, SMILES NC(=O)C1=CC=C[N+]([C@@H]2O[C@H](COP(=O)([O-])OP(=O)([O-])OC[C@H]3O[C@@H](N4C=NC5=C4N=CN=C5N)[C@H](O)[C@@H]3O)[C@@H](O)[C@H]2O)=C1

The same reaction in each source database:
- KEGG R02344 ((S,S)-butane-2,3-diol:NAD+ oxidoreductase): (S,S)-Butane-2,3-diol + NAD+ <=> Acetoin + NADH + H+
